Curated chemical-gene interactions, Comparative Toxicogenomics Database
Organism: Homo sapiens

Interactions in context:
- [the compound binds to Polyethylene Glycols] which results in increased expression of ADRB2 mRNA (PMID 24888373)
- [the compound binds to Polyethylene Glycols] which results in increased expression of AKAP12 mRNA (PMID 24888373)
- [the compound binds to Polyethylene Glycols] which results in increased expression of AMPD3 mRNA (PMID 24888373)
- [the compound binds to Polyethylene Glycols] which results in decreased expression of ANG mRNA (PMID 24888373)
- [the compound binds to Polyethylene Glycols] which results in increased expression of ANGPTL4 mRNA (PMID 24888373)
- [the compound binds to Polyethylene Glycols] which results in decreased expression of ANK3 mRNA (PMID 24888373)
- [the compound binds to Polyethylene Glycols] which results in increased expression of ANPEP mRNA (PMID 24888373)
- [the compound binds to Polyethylene Glycols] which results in increased expression of ANTXR2 mRNA (PMID 24888373)
- [the compound binds to Polyethylene Glycols] which results in decreased expression of ANXA9 mRNA (PMID 24888373)
- [the compound binds to Polyethylene Glycols] which results in increased expression of ARHGEF4 mRNA (PMID 24888373)
- [the compound binds to Polyethylene Glycols] which results in decreased expression of ATP8B3 mRNA (PMID 24888373)
- [the compound binds to Polyethylene Glycols] which results in decreased expression of BAAT mRNA (PMID 24888373)
- [the compound binds to Polyethylene Glycols] which results in increased expression of BCAR3 mRNA (PMID 24888373)
- [the compound binds to Polyethylene Glycols] which results in increased expression of BMP6 mRNA (PMID 24888373)
- [the compound binds to Polyethylene Glycols] which results in increased expression of C6ORF141 mRNA (PMID 24888373)
- [the compound binds to Polyethylene Glycols] which results in decreased expression of CA9 mRNA (PMID 24888373)
- [the compound binds to Polyethylene Glycols] which results in increased expression of CCDC68 mRNA (PMID 24888373)
- [the compound binds to Polyethylene Glycols] which results in increased expression of CCK mRNA (PMID 24888373)
- [the compound binds to Polyethylene Glycols] which results in decreased expression of CCN2 mRNA (PMID 24888373)
- [the compound binds to Polyethylene Glycols] which results in increased expression of CCN3 mRNA (PMID 24888373)
- [the compound binds to Polyethylene Glycols] which results in increased expression of CD274 mRNA (PMID 24888373)
- [the compound binds to Polyethylene Glycols] which results in increased expression of CD55 mRNA (PMID 24888373)
- [the compound binds to Polyethylene Glycols] which results in increased expression of CDCP1 mRNA (PMID 24888373)
- [the compound binds to Polyethylene Glycols] which results in decreased expression of CDH16 mRNA (PMID 24888373)
- [the compound binds to Polyethylene Glycols] which results in decreased expression of CEBPD mRNA (PMID 24888373)
- [the compound binds to Polyethylene Glycols] which results in increased expression of CEMIP mRNA (PMID 24888373)
- [the compound binds to Polyethylene Glycols] which results in increased expression of CNIH3 mRNA (PMID 24888373)
- [the compound binds to Polyethylene Glycols] which results in decreased expression of CNN1 mRNA (PMID 24888373)
- [the compound binds to Polyethylene Glycols] which results in increased expression of COL13A1 mRNA (PMID 24888373)
- [the compound binds to Polyethylene Glycols] which results in increased expression of CSF1R mRNA (PMID 24888373)
- [the compound binds to Polyethylene Glycols] which results in increased expression of CXCL5 mRNA (PMID 24888373)
- [the compound binds to Polyethylene Glycols] which affects the expression of CXCL8 mRNA (PMID 24888373)
- [the compound binds to Polyethylene Glycols] which results in increased expression of CXCL8 protein (PMID 24888373)
- [the compound binds to Polyethylene Glycols] which results in decreased expression of CXCR7 mRNA (PMID 24888373)
- [the compound binds to Polyethylene Glycols] which results in increased expression of CYP11A1 mRNA (PMID 24888373)
- [the compound binds to Polyethylene Glycols] which results in increased expression of CYRIA mRNA (PMID 24888373)
- [the compound binds to Polyethylene Glycols] which results in increased expression of DCLK1 mRNA (PMID 24888373)
- [the compound binds to Polyethylene Glycols] which results in increased expression of DDIT4 mRNA (PMID 24888373)
- [the compound binds to Polyethylene Glycols] which results in increased expression of DNMBP mRNA (PMID 24888373)
- [the compound binds to Polyethylene Glycols] which results in increased expression of F2RL1 mRNA (PMID 24888373)
- [the compound binds to Polyethylene Glycols] which results in decreased expression of FGA mRNA (PMID 24888373)
- [the compound binds to Polyethylene Glycols] which results in decreased expression of FGB mRNA (PMID 24888373)
- [the compound binds to Polyethylene Glycols] which results in increased expression of FOXD1 mRNA (PMID 24888373)
- [the compound binds to Polyethylene Glycols] which results in decreased expression of FOXJ1 mRNA (PMID 24888373)
- [the compound binds to Polyethylene Glycols] which results in increased expression of FOXQ1 mRNA (PMID 24888373)
- [the compound binds to Polyethylene Glycols] which results in increased expression of FST mRNA (PMID 24888373)
- [the compound binds to Polyethylene Glycols] which results in increased expression of G0S2 mRNA (PMID 24888373)
- [the compound binds to Polyethylene Glycols] which results in increased expression of GEM mRNA (PMID 24888373)
- [the compound binds to Polyethylene Glycols] which results in decreased expression of GJB1 mRNA (PMID 24888373)
- [the compound binds to Polyethylene Glycols] which results in increased expression of HAS2 mRNA (PMID 24888373)
- [the compound binds to Polyethylene Glycols] which results in decreased expression of HGD mRNA (PMID 24888373)
- [the compound binds to Polyethylene Glycols] which results in increased expression of HRK mRNA (PMID 24888373)
- [the compound binds to Polyethylene Glycols] which results in increased expression of IL11 mRNA (PMID 24888373)
- [the compound binds to Polyethylene Glycols] which affects the expression of IL1B mRNA (PMID 24888373)
- [the compound binds to Polyethylene Glycols] which results in decreased expression of ITIH5 mRNA (PMID 24888373)
- [the compound binds to Polyethylene Glycols] which results in decreased expression of KCNJ16 mRNA (PMID 24888373)
- [the compound binds to Polyethylene Glycols] which results in increased expression of KCNMA1 mRNA (PMID 24888373)
- [the compound binds to Polyethylene Glycols] which results in decreased expression of KRT4 mRNA (PMID 24888373)
- [the compound binds to Polyethylene Glycols] which results in decreased expression of LBH mRNA (PMID 24888373)
- [the compound binds to Polyethylene Glycols] which results in decreased expression of LGALS2 mRNA (PMID 24888373)
- [the compound binds to Polyethylene Glycols] which results in decreased expression of LINC03041 mRNA (PMID 24888373)
- [the compound binds to Polyethylene Glycols] which results in increased expression of LINGO1 mRNA (PMID 24888373)
- [the compound binds to Polyethylene Glycols] which results in increased expression of LIPG mRNA (PMID 24888373)
- [the compound binds to Polyethylene Glycols] which results in decreased expression of LPAR5 mRNA (PMID 24888373)
- [the compound binds to Polyethylene Glycols] which results in decreased expression of LTB mRNA (PMID 24888373)
- [the compound binds to Polyethylene Glycols] which results in increased expression of LY6K mRNA (PMID 24888373)
- [the compound binds to Polyethylene Glycols] which results in increased expression of MARCHF4 mRNA (PMID 24888373)
- [the compound binds to Polyethylene Glycols] which results in increased expression of MCTP1 mRNA (PMID 24888373)
- [the compound binds to Polyethylene Glycols] which results in increased expression of MIR100HG mRNA (PMID 24888373)
- [the compound binds to Polyethylene Glycols] which results in increased expression of MMP1 mRNA (PMID 24888373)
- [the compound binds to Polyethylene Glycols] which results in increased expression of MT1E mRNA (PMID 24888373)
- [the compound binds to Polyethylene Glycols] which results in increased expression of MT1L mRNA (PMID 24888373)
- [the compound binds to Polyethylene Glycols] which results in increased expression of MT1X mRNA (PMID 24888373)
- [the compound binds to Polyethylene Glycols] which results in decreased expression of NCF2 mRNA (PMID 24888373)
- [the compound binds to Polyethylene Glycols] which results in decreased expression of NEFH mRNA (PMID 24888373)
- [the compound binds to Polyethylene Glycols] which results in decreased expression of NFE2 mRNA (PMID 24888373)
- [the compound binds to Polyethylene Glycols] which results in increased expression of NR1D1 mRNA (PMID 24888373)
- [the compound binds to Polyethylene Glycols] which results in increased expression of NT5E mRNA (PMID 24888373)
- [the compound binds to Polyethylene Glycols] which results in increased expression of NTSR1 mRNA (PMID 24888373)
- [the compound binds to Polyethylene Glycols] which results in increased expression of OTUB2 mRNA (PMID 24888373)
- [the compound binds to Polyethylene Glycols] which results in increased expression of PALM2AKAP2 mRNA (PMID 24888373)
- [the compound binds to Polyethylene Glycols] which results in increased expression of PDK4 mRNA (PMID 24888373)
- [the compound binds to Polyethylene Glycols] which results in decreased expression of PDZK1 mRNA (PMID 24888373)
- [the compound binds to Polyethylene Glycols] which results in increased expression of PHLDA1 mRNA (PMID 24888373)
- [the compound binds to Polyethylene Glycols] which results in increased expression of PLAU mRNA (PMID 24888373)
- [the compound binds to Polyethylene Glycols] which results in increased expression of PLAUR mRNA (PMID 24888373)
- [the compound binds to Polyethylene Glycols] which results in increased expression of PLIN2 mRNA (PMID 24888373)
- [the compound binds to Polyethylene Glycols] which results in increased expression of PODXL mRNA (PMID 24888373)
- [the compound binds to Polyethylene Glycols] which results in increased expression of PRKCE mRNA (PMID 24888373)
- [the compound binds to Polyethylene Glycols] which results in decreased expression of PROC mRNA (PMID 24888373)
- [the compound binds to Polyethylene Glycols] which results in decreased expression of PRR15L mRNA (PMID 24888373)
- [the compound binds to Polyethylene Glycols] which affects the expression of PTGS2 mRNA (PMID 24888373)
- [the compound binds to Polyethylene Glycols] which results in increased expression of PTPRR mRNA (PMID 24888373)
- [the compound binds to Polyethylene Glycols] which results in increased expression of PTX3 mRNA (PMID 24888373)
- [the compound binds to Polyethylene Glycols] which results in decreased expression of QPRT mRNA (PMID 24888373)
- [the compound binds to Polyethylene Glycols] which results in decreased expression of RASGRP3 mRNA (PMID 24888373)
- [the compound binds to Polyethylene Glycols] which results in increased expression of RGS2 mRNA (PMID 24888373)
- [the compound binds to Polyethylene Glycols] which results in decreased expression of RNASE4 mRNA (PMID 24888373)
- [the compound binds to Polyethylene Glycols] which results in decreased expression of RND1 mRNA (PMID 24888373)
- [the compound binds to Polyethylene Glycols] which results in increased expression of RNF182 mRNA (PMID 24888373)
- [the compound binds to Polyethylene Glycols] which results in increased expression of RPS6KA5 mRNA (PMID 24888373)
- [the compound binds to Polyethylene Glycols] which results in increased expression of RUNX2 mRNA (PMID 24888373)
- [the compound binds to Polyethylene Glycols] which results in decreased expression of SAA1 mRNA (PMID 24888373)
- [the compound binds to Polyethylene Glycols] which results in decreased expression of SAMD11 mRNA (PMID 24888373)
- [the compound binds to Polyethylene Glycols] which results in increased expression of SERPINB8 mRNA (PMID 24888373)
- [the compound binds to Polyethylene Glycols] which results in decreased expression of SERPINF1 mRNA (PMID 24888373)
- [the compound binds to Polyethylene Glycols] which results in increased expression of SFMBT2 mRNA (PMID 24888373)
- [the compound binds to Polyethylene Glycols] which results in increased expression of SFRP1 mRNA (PMID 24888373)
- [the compound binds to Polyethylene Glycols] which results in decreased expression of SFRP4 mRNA (PMID 24888373)
- [the compound binds to Polyethylene Glycols] which results in decreased expression of SFTPC protein (PMID 24888373)
- [the compound binds to Polyethylene Glycols] which results in increased expression of SH2D5 mRNA (PMID 24888373)
- [the compound binds to Polyethylene Glycols] which results in increased expression of SHC3 mRNA (PMID 24888373)
- [the compound binds to Polyethylene Glycols] which results in increased expression of SLC6A15 mRNA (PMID 24888373)
- [the compound binds to Polyethylene Glycols] which results in decreased expression of SLC7A7 mRNA (PMID 24888373)
- [the compound binds to Polyethylene Glycols] which results in decreased expression of SLPI mRNA (PMID 24888373)
- [the compound binds to Polyethylene Glycols] which results in increased expression of SMOX mRNA (PMID 24888373)
- [the compound binds to Polyethylene Glycols] which results in increased expression of SP5 mRNA (PMID 24888373)
- [the compound binds to Polyethylene Glycols] which results in increased expression of SPHK1 mRNA (PMID 24888373)
- [the compound binds to Polyethylene Glycols] which results in increased expression of SPOCD1 mRNA (PMID 24888373)
- [the compound binds to Polyethylene Glycols] which results in increased expression of SSTR5 mRNA (PMID 24888373)
- [the compound binds to Polyethylene Glycols] which results in decreased expression of ST6GALNAC1 mRNA (PMID 24888373)
- [the compound binds to Polyethylene Glycols] which results in increased expression of STC2 mRNA (PMID 24888373)
- [the compound binds to Polyethylene Glycols] which results in decreased expression of SULT2B1 mRNA (PMID 24888373)
- [the compound binds to Polyethylene Glycols] which results in decreased expression of TF mRNA (PMID 24888373)
- [the compound binds to Polyethylene Glycols] which results in increased expression of TGM2 mRNA (PMID 24888373)
- [the compound binds to Polyethylene Glycols] which results in increased expression of TMEM158 mRNA (PMID 24888373)
- [the compound binds to Polyethylene Glycols] which results in decreased expression of TMEM37 mRNA (PMID 24888373)
- [the compound binds to Polyethylene Glycols] which results in decreased expression of TMEM45B mRNA (PMID 24888373)
- [the compound binds to Polyethylene Glycols] which results in increased expression of TNFRSF25 mRNA (PMID 24888373)
- [the compound binds to Polyethylene Glycols] which results in decreased expression of TNNC1 mRNA (PMID 24888373)
- [the compound binds to Polyethylene Glycols] which results in increased expression of TNS4 mRNA (PMID 24888373)
- [the compound binds to Polyethylene Glycols] which results in increased expression of TOX2 mRNA (PMID 24888373)
- [the compound binds to Polyethylene Glycols] which results in increased expression of TRABD2B mRNA (PMID 24888373)
- [the compound binds to Polyethylene Glycols] which results in increased expression of UAP1L1 mRNA (PMID 24888373)
- [the compound binds to Polyethylene Glycols] which results in increased expression of VEGFC mRNA (PMID 24888373)
- [the compound binds to Polyethylene Glycols] which results in decreased expression of VIL1 mRNA (PMID 24888373)
- [the compound binds to Polyethylene Glycols] which results in increased expression of WDR33 mRNA (PMID 24888373)
- [the compound binds to Polyethylene Glycols] which results in increased expression of ZEB2 mRNA (PMID 24888373)

Effects on cell and tissue processes:
- [the compound binds to Polyethylene Glycols] which results in decreased cell population proliferation, in Lung, Cell Line, Tumor (PMID 24888373)
- the compound results in decreased cell population proliferation, in Lung, Fibroblasts, Cell Line (PMID 24888373)
- the compound results in decreased cell population proliferation, in Lung, Cell Line, Tumor (PMID 24888373)
- [the compound binds to Polyethylene Glycols] which results in increased reactive oxygen species metabolic process, in Lung, Cell Line, Tumor (PMID 24888373)
- [the compound binds to Polyethylene Glycols] which results in increased reactive oxygen species metabolic process, in Lung, Fibroblasts, Cell Line (PMID 24888373)

Compound: ormosil (MeSH C510784)
